L-lysine biosynthesis via DAP pathway in Bacteroides fragilis (strain ATCC 25285 / DSM 2151 / CCUG 4856 / JCM 11019 / LMG 10263 / NCTC 9343 / Onslow / VPI 2553 / EN-2)

Class: Amino-acid biosynthesis

Sub-pathway: DL-2,6-diaminopimelate from (S)-tetrahydrodipicolinate
Step 1 of 1: Meso-diaminopimelate D-dehydrogenase, gene ddh (BF3481), UniProt Q5L9Q6, EC 1.4.1.16
  meso-2,6-diaminopimelate + NADP(+) + H2O = (S)-2-amino-6-oxoheptanedioate + NH4(+) + NADPH + H(+) [RHEA:13561] PMID:21616177

Sub-pathway: LL-2,6-diaminopimelate from (S)-tetrahydrodipicolinate (aminotransferase route)
Step 1 of 1: LL-diaminopimelate aminotransferase, gene dapL (BF2666), UniProt Q5LC03, EC 2.6.1.83
  (2S,6S)-2,6-diaminopimelate + 2-oxoglutarate = (S)-2,3,4,5-tetrahydrodipicolinate + L-glutamate + H2O + H(+) [RHEA:23988]
  Cofactors: pyridoxal 5'-phosphate
  Function: Involved in the synthesis of meso-diaminopimelate (m-DAP or DL-DAP), required for both lysine and peptidoglycan biosynthesis. Catalyzes the direct conversion of tetrahydrodipicolinate to LL-diaminopimelate. Can also use m-DAP instead of LL-DAP as the amino-group donor.
  Evidence for the pathway: experimental (PMID:18310350)
